Relations of Homo sapiens APH1A in INOH, through Pathway Commons
The pairs below are inferred automatically from reactions and complexes. Any citations are for those, not for the pair itself. Where INOH names a whole class, such as kinases, every member is listed, tested or not.

APH1A is in a complex with NCSTN [PMID 10206645, 12297508, 12740439, 12794186, 14681455, 15274632 and 5 more]; PSEN1 [PMID 12297508, 12740439, 12794186, 15274632, 15286082, 15890777 and 2 more]; PSEN2 [PMID 12297508, 15286082]; PSENEN [PMID 10206645, 12740439, 12794186, 14681455, 15274632, 15286082 and 4 more].